TRIAP1 (TP53 regulated inhibitor of apoptosis 1)
Signalling relations curated in SPIKE. Organism: Homo sapiens.

Upstream: TP53 activates (+) TRIAP1 by transcription regulation [Riley 2008, PMID 18431400]